Relations of Homo sapiens AKT2 in Comparative Toxicogenomics Database, through Pathway Commons
Gene-to-gene relations here were derived automatically, often by joining two papers through a shared chemical. They need not mean that one gene acts on the other.

AKT2 controls expression of CALD1.
AKT2 has its expression controlled by NOG [PMID 27188386].
AKT2 is affected by (-)-gambogic acid [PMID 33533530]; 1-chloro-2,4-dinitrobenzene; 17beta-estradiol [PMID 22574217]; 4,4'-sulfonyldiphenol [PMID 34186270]; 4-phenylbutyric acid [PMID 36640941]; 5-fluorouracil [PMID 16803524]; Benzo[k]fluoranthene [PMID 21635667]; Bisphenol B [PMID 34186270]; Copper [PMID 22692975, 30911355]; Insulin [PMID 37005939]; L-ascorbic acid [PMID 30597948]; MeIQ [PMID 37005939]; MeIQx [PMID 37005939]; Mercury [PMID 16823088]; PhIP [PMID 37005939]; Resveratrol [PMID 23452621, 26969377]; acetylsalicylic acid [PMID 11906190]; acrolein [PMID 32699268, 32845096]; alpha-pinene [PMID 32699268]; arsenite(3-) [PMID 34425169]; benzo[a]pyrene [PMID 27901495]; bisphenol A [PMID 27539358, 29027980, 31601247, 32147374, 33670352, 34186270 and 3 more]; butanal [PMID 26079696]; caffeine [PMID 35688186]; cannabidiol [PMID 32992648].
AKT2 is affected by carbamazepine [PMID 24752500]; carmustine [PMID 15980968]; chelator [PMID 30911355]; chlorpyrifos [PMID 23994500]; cisplatin [PMID 16803524]; cortisol [PMID 31075344, 32535229]; curcumin [PMID 23452621, 26409325, 36640941]; diclofenac [PMID 24752500]; dimethoate [PMID 23994500]; dioxygen [PMID 23452621, 32992648]; dorsomorphin [PMID 27188386]; doxorubicin [PMID 26969377]; genistein [PMID 15257099, 23452621, 24967385]; hydralazine [PMID 17183730]; lead(0) [PMID 19921347]; maleic acid [PMID 28392987]; methimazole [PMID 29990518]; microcystin-LR [PMID 27796937]; nickel atom [PMID 25583101]; nitenpyram [PMID 35568224]; obeticholic acid [PMID 27939613]; ozone [PMID 32699268, 32845096, 32992648, 35430440]; paclitaxel [PMID 18071906]; quercetin [PMID 30152185]; rigosertib [PMID 21924492].
AKT2 is affected by silicon dioxide [PMID 23806026]; sirolimus [PMID 17908691]; sodium arsenite [PMID 25199682]; sodium tungstate [PMID 26164860]; sulindac [PMID 11906190]; tert-butyl hydroperoxide [PMID 27509014]; testosterone [PMID 21880219]; torcetrapib [PMID 23228038]; triciribine [PMID 20857426]; tunicamycin [PMID 36640941]; valproic acid [PMID 17183730, 23179753, 24383497, 25979313, 26272509, 27188386 and 2 more]; volatile organic compound [PMID 32699268]; xanthohumol [PMID 35229981].